Pathway figure: Self-regulation in Xenopus dorsal-ventral patterning.The pathway consists of a network of BMP-interacting proteins
Paper: Extracellular regulation of BMP signaling. Lise Zakin, et al. Curr Biol. ;20(3):R89-R92. PMC3034644, Figure 2
Text mining of the figure suggests these Homo sapiens genes: BMP2, BMP4, BMP7

Caption: Self-regulation in Xenopus dorsal-ventral patterning.The pathway consists of a network of BMP-interacting proteins. The diagram indicates extracellular biochemical protein–protein interactions as black arrows, transcriptional regulation under the control of BMP signaling as green arrows, and the directional flow of Chordin–BMP complexes from the dorsal to the ventral side of the embryo as red arrows.
